Curated chemical-gene interactions, Comparative Toxicogenomics Database
Organism: Rattus norvegicus

The compound results in increased expression of protein:
- Alb, Cxcl1, Tnf (PMID 15044056)
- Ccl2, Ccl4, Cxcl2 (PMID 16129981)
- Egfr, Il1b, Tgfa (PMID 15309881)
- CXCL8, Il5 (PMID 19951613)
- Il6, Mmp1 (PMID 11850527)
- Mif, Ptgs2 (PMID 12853844)
- Aqp4 (PMID 18406487)
- Edn1 (PMID 19262391)
- Fos (PMID 12588467)
- Hmox1 (PMID 18617559)
- Nos2 (PMID 11574821)
- Rhcg (PMID 16144966)
- Scgb1a1 (PMID 24122261)
- Sftpd (PMID 11880309)
- Sst (PMID 9530148)

The compound results in increased expression of mRNA:
- Ccl2, Ccl4, Cxcl1, Cxcl2, Icam1 (PMID 16129981)
- Il6, Tnf (PMID 15044056)
- Mif, Ptgs2 (PMID 12853844)
- Fos (PMID 11730984)

The compound results in decreased expression of protein:
- Chrm3 (PMID 20719367)
- Kcna4 (PMID 19279288)
- Nos3 (PMID 12771618)
- Sftpd (PMID 18573544)

The compound results in increased activity of protein:
- Mpo (PMID 11574821)
- Slc9a4 (PMID 20484819)
- Trpv1 (PMID 18331834)

The compound results in decreased activity of protein:
- Kcna4 (PMID 19279288)

The compound results in increased localization of protein:
- Nfe2l2 (PMID 18617559)

The compound results in increased secretion of protein:
- Tac1 (PMID 18184328)

Interactions in context:
- 7-chloro-3-imino-5-methyl-2-azabicyclo(4.1.0)heptane inhibits the reaction [the compound results in increased expression of ALB protein] (PMID 15607125)
- JTE 607 inhibits the reaction [the compound results in increased expression of ALB protein] (PMID 15044056)
- CALCA protein affects the susceptibility to the compound (PMID 19483072)
- CAT protein inhibits the reaction [the compound results in increased susceptibility to Indomethacin] (PMID 1887894)
- pyrrolidine dithiocarbamic acid inhibits the reaction [the compound results in increased expression of CCL2 mRNA] (PMID 16129981)
- pyrrolidine dithiocarbamic acid inhibits the reaction [the compound results in increased expression of CCL2 protein] (PMID 16129981)
- pyrrolidine dithiocarbamic acid inhibits the reaction [the compound results in increased expression of CCL4 mRNA] (PMID 16129981)
- pyrrolidine dithiocarbamic acid inhibits the reaction [the compound results in increased expression of CCL4 protein] (PMID 16129981)
- JTE 607 inhibits the reaction [the compound results in increased expression of CXCL1 protein] (PMID 15044056)
- pyrrolidine dithiocarbamic acid inhibits the reaction [the compound results in increased expression of CXCL1 mRNA] (PMID 16129981)
- pyrrolidine dithiocarbamic acid inhibits the reaction [the compound results in increased expression of CXCL2 mRNA] (PMID 16129981)
- pyrrolidine dithiocarbamic acid inhibits the reaction [the compound results in increased expression of CXCL2 protein] (PMID 16129981)
- Celecoxib promotes the reaction [the compound results in increased expression of EGFR protein] (PMID 15309881)
- Dipyrone promotes the reaction [the compound results in increased expression of EGFR protein] (PMID 15309881)
- Piroxicam promotes the reaction [the compound results in increased expression of EGFR protein] (PMID 15309881)
- Capsaicin inhibits the reaction [the compound results in increased expression of FOS protein] (PMID 12588467)
- Hexamethonium inhibits the reaction [the compound results in increased expression of FOS protein] (PMID 12588467)
- [the compound co-treated with PGA5 protein] results in increased expression of FOS protein (PMID 12928072)
- SB 222200 affects the reaction [the compound results in increased expression of FOS mRNA] (PMID 11730984)
- vofopitant affects the reaction [the compound results in increased expression of FOS mRNA] (PMID 11730984)
- beraprost inhibits the reaction [the compound results in increased expression of HMOX1 protein] (PMID 18617559)
- Capsaicin promotes the reaction [the compound results in increased expression of HMOX1 protein] (PMID 18617559)
- HSPA1A protein affects the susceptibility to the compound (PMID 16945336)
- HSPA1B protein affects the susceptibility to the compound (PMID 15338365)
- pyrrolidine dithiocarbamic acid inhibits the reaction [the compound results in increased expression of ICAM1 mRNA] (PMID 16129981)
- [Celecoxib co-treated with the compound] results in increased expression of IL1B protein (PMID 15309881)
- 7-chloro-3-imino-5-methyl-2-azabicyclo(4.1.0)heptane inhibits the reaction [the compound results in increased expression of IL6 protein] (PMID 15607125)
- JTE 607 inhibits the reaction [the compound results in increased expression of IL6 mRNA] (PMID 15044056)
- JTE 607 inhibits the reaction [the compound results in increased expression of IL6 protein] (PMID 15044056)
- pimagedine inhibits the reaction [the compound results in increased expression of NOS2 protein] (PMID 11574821)
- Quercetin inhibits the reaction [the compound results in increased expression of NOS2 protein] (PMID 24122261)
- S-methylisothiopseudouronium inhibits the reaction [the compound results in increased expression of NOS2 protein] (PMID 18573544)
- [Aspirin co-treated with the compound] results in increased expression of PTGS2 mRNA (PMID 9726391)
- [the compound co-treated with Piroxicam] results in increased expression of PTGS2 mRNA (PMID 15309881)
- [the compound results in increased expression of RHCG protein] which results in increased secretion of Ammonia (PMID 16144966)
- Quercetin inhibits the reaction [the compound results in increased expression of SCGB1A1 protein] (PMID 24122261)
- S-methylisothiopseudouronium inhibits the reaction [the compound results in decreased expression of SFTPD protein] (PMID 18573544)
- Botulinum Toxins, Type A inhibits the reaction [the compound results in increased secretion of TAC1 protein] (PMID 18184328)
- TACR1 protein affects the susceptibility to the compound (PMID 11730984)
- TACR3 protein affects the susceptibility to the compound (PMID 11730984)
- [Aspirin co-treated with the compound] results in increased expression of TFF2 mRNA (PMID 9726391)
- [Aspirin co-treated with the compound] results in increased expression of TGFA mRNA (PMID 9726391)
- Celecoxib promotes the reaction [the compound results in increased expression of TGFA protein] (PMID 15309881)
- Dipyrone promotes the reaction [the compound results in increased expression of TGFA protein] (PMID 15309881)
- Piroxicam promotes the reaction [the compound results in increased expression of TGFA protein] (PMID 15309881)
- 7-chloro-3-imino-5-methyl-2-azabicyclo(4.1.0)heptane inhibits the reaction [the compound results in increased expression of TNF protein] (PMID 15607125)
- JTE 607 inhibits the reaction [the compound results in increased expression of TNF mRNA] (PMID 15044056)
- JTE 607 inhibits the reaction [the compound results in increased expression of TNF protein] (PMID 15044056)
- pyrrolidine dithiocarbamic acid inhibits the reaction [the compound results in increased expression of TNF mRNA] (PMID 16129981)
- TRPV1 protein affects the susceptibility to the compound (PMID 15125461, 19483072)

Effects on cell and tissue processes:
- [Aspirin co-treated with the compound] results in increased cell population proliferation, in Gastric Mucosa (PMID 9726391)
- the compound results in decreased superoxide dismutase activity, in Serum (PMID 24122261)
- Quercetin inhibits the reaction [the compound results in decreased superoxide dismutase activity], in Serum (PMID 24122261)

Compound: Hydrochloric Acid (MeSH D006851)
